Organism: Pseudomonas aeruginosa PAO1
Location: Unknown
General function: regulation of transcription, DNA-templated
Specific function: zinc ion binding

Protein: conserved hypothetical protein (PA4530)